MNXR106817: D-ribose:NADP+ 1-oxidoreductase

Reaction: D-ribose + NADP(+) + H2O = 2 H(+) + D-ribonate + NADPH
Mass and charge balanced.
Compounds:
- D-ribose (MNXM1108051; chebi:47013), C5H10O5, charge 0, SMILES OC[C@H]1OC(O)[C@H](O)[C@@H]1O
- NADP(+) (MNXM5; chebi:58349), C21H25N7O17P3, charge -3, SMILES NC(=O)C1=CC=C[N+]([C@@H]2O[C@H](COP(=O)([O-])OP(=O)([O-])OC[C@H]3O[C@@H](N4C=NC5=C4N=CN=C5N)[C@H](OP(=O)([O-])[O-])[C@@H]3O)[C@@H](O)[C@H]2O)=C1
- H2O (WATER; mnx:WATER), H2O, charge 0, SMILES [H]O[H]
- H(+) (MNXM1; mnx:PROTON), H, charge 1, SMILES [H+]
- D-ribonate (MNXM4556; chebi:17773), C5H9O6, charge -1, SMILES O=C([O-])[C@H](O)[C@H](O)[C@H](O)CO
- NADPH (MNXM738702; chebi:57783), C21H26N7O17P3, charge -4, SMILES NC(=O)C1=CN([C@@H]2O[C@H](COP(=O)([O-])OP(=O)([O-])OC[C@H]3O[C@@H](N4C=NC5=C4N=CN=C5N)[C@H](OP(=O)([O-])[O-])[C@@H]3O)[C@@H](O)[C@H]2O)C=CC1
EC numbers: 1.1.1.115 (ribose 1-dehydrogenase (NADP(+)))

The same reaction in each source database:
- KEGG R01079 (D-ribose:NADP+ 1-oxidoreductase): D-Ribose + NADP+ + H2O <=> D-Ribonate + NADPH + H+
- Rhea 11676: D-ribose + NADP(+) + H2O = D-ribonate + NADPH + 2 H(+)
- ModelSEED rxn05928 (D-Ribose:NADP+ 1-oxidoreductase; R01079): H2O + NADP + D-Ribose = NADPH + 2 H+ + D-Ribonate
